OptFlux repository model iAC560: *Tyrosine Metabolism
Organism: Leishmania major strain Friedlin
6 reactions and 9 genes.

- 2 Oxoglutarate + L Tyrosine ⇌ 3 4 Hydroxyphenyl pyruvate + L Glutamate in the mitochondria. aspartate transaminase, mitochondrial (EC 2.6.1.1), encoded by LmjF24.0370.
- 3 4 Dihydroxyphenylethyleneglycol + Nicotinamide adenine dinucleotide ⇌ 3 4 Dihydroxymandelaldehyde + H + Nicotinamide adenine dinucleotide reduced in the cytosol. 3,4-Dihydroxyphenylethyleneglycol:NAD+ oxidoreductase (EC 1.1.1.1), encoded by LmjF30.2090.
- 4 Hydroxyphenylacetyl CoA + Glycine → Coenzyme A + H + p Hydroxyphenylacetylglycine in the mitochondria. 4-Hydroxyphenylacetyl transferase, encoded by LmjF25.0020 or LmjF05.0180.
- 4 Hydroxy 2 ketopimelate → Pyruvate + Succinic semialdehyde in the mitochondria. 4-Hydroxy-2-ketopimelate aldolase (EC 4.1.2.11), encoded by LmjF25.2010.
- N Methyltyramine + S Adenosyl L methionine → Hordenine + S Adenosyl L homocysteine + H in the cytosol. tyramine N-methyltransferase (EC 2.1.1.1), encoded by LmjF12.1270 or LmjF23.1200.
- 2 Oxoglutarate + L Tyrosine ⇌ 3 4 Hydroxyphenyl pyruvate + L Glutamate in the cytosol. tyrosine transaminase (EC 2.6.1.5), encoded by LmjF36.2360 or LmjF35.0820.